Reaction: beta-D-glucose (MNXM1364060) + dichloroarcyriaflavin A (MNXM733214) = 4'-demethylrebeccamycin (MNXM2613) + H2O (WATER)
Mass and charge balanced.
Compounds:
- beta-D-glucose (MNXM1364060; chebi:15903), C6H12O6, charge 0, SMILES OC[C@H]1O[C@@H](O)[C@H](O)[C@@H](O)[C@@H]1O
- dichloroarcyriaflavin A (MNXM733214; chebi:330772), C20H9Cl2N3O2, charge 0, SMILES O=C1NC(=O)C2=C3C4=CC=CC(Cl)=C4NC3=C3NC4=C(Cl)C=CC=C4C3=C12
- 4'-demethylrebeccamycin (MNXM2613; chebi:595389), C26H19Cl2N3O7, charge 0, SMILES O=C1NC(=O)C2=C3C4=CC=CC(Cl)=C4N([C@@H]4O[C@H](CO)[C@@H](O)[C@H](O)[C@H]4O)C3=C3NC4=C(Cl)C=CC=C4C3=C12
- H2O (WATER; mnx:WATER), H2O, charge 0, SMILES [H]O[H]

The same reaction in each source database:
- KEGG: 4'-O-Demethylrebeccamycin + H2O <=> Dichloroarcyriaflavin A + beta-D-Glucose
- Rhea: 4'-demethylrebeccamycin + H2O = dichloroarcyriaflavin A + beta-D-glucose
- ModelSEED: H2O + 4'-O-Demethylrebeccamycin = beta-D-Glucose + Dichloroarcyriaflavin A

Names: 4'-demethylrebeccamycin D-glucose-lyase; 4'-demethylrebeccamycin synthase; R09568; RebG; arcyriaflavin A N-glycosyltransferase
EC numbers: 4.3.3.5 (4'-demethylrebeccamycin synthase)
Source identifiers: KEGG R09568, Rhea 27397, ModelSEED rxn16412
MetaNetX MNXR112985
